D-glycero-D-manno-heptose 7-phosphate biosynthesis in Maridesulfovibrio salexigens (strain ATCC 14822 / DSM 2638 / NCIMB 8403 / VKM B-1763) (Desulfovibrio salexigens)

Class: Carbohydrate biosynthesis

Sub-pathway: D-glycero-alpha-D-manno-heptose 7-phosphate and D-glycero-beta-D-manno-heptose 7-phosphate from sedoheptulose 7-phosphate
Step 1 of 1: Phosphoheptose isomerase, gene gmhA (Desal_1088), UniProt C6C0L8, EC 5.3.1.28
  2 D-sedoheptulose 7-phosphate = D-glycero-alpha-D-manno-heptose 7-phosphate + D-glycero-beta-D-manno-heptose 7-phosphate [RHEA:27489]
  Cofactors: Zn(2+)
  Location: Cytoplasm
  Function: Catalyzes the isomerization of sedoheptulose 7-phosphate in D-glycero-D-manno-heptose 7-phosphate.
  Evidence for the pathway: by sequence model
